Equation: 2,4-didehydro-3-deoxy-L-rhamnonate + H2O = (S)-lactate + pyruvate + H(+)
Left side:
- 2,4-didehydro-3-deoxy-L-rhamnonate: CHEBI:131847; formula C6H7O5, charge -1; SMILES C[C@H](O)C(=O)CC(=O)C(=O)[O-]
- H2O [water]: CHEBI:15377; formula H2O, charge 0; SMILES O
Right side:
- (S)-lactate: CHEBI:16651; formula C3H5O3, charge -1; SMILES C[C@H](O)C(=O)[O-]
- pyruvate: CHEBI:15361; formula C3H3O3, charge -1; SMILES CC(=O)C(=O)[O-]
- H(+) [hydron]: CHEBI:15378; formula H, charge 1; SMILES [H+]
Reaction SMILES (left to right): C[C@H](O)C(=O)CC(=O)C(=O)[O-].[H]O[H]>>C[C@H](O)C(=O)[O-].CC(=O)C(=O)[O-].[H+]
Status: approved, chemically balanced.

Enzymes curated in Swiss-Prot (1 proteins, 1 organisms):
- Sphingomonas sp. (strain SKA58): LRA6 (Q1NEI7; physiological direction left-to-right; experimental; PMID:19187228, PMID:36563174)

Literature: PMID:19187228

Enzyme classification: EC 3.7.1.26, 2,4-didehydro-3-deoxy-L-rhamnonate hydrolase
Cross-references: MetaCyc RXN-12096; KEGG R10691
Rhea entry RHEA:62376.
